Integration of tyrosine kinase signaling to both cAMP and MAPK 1,2 pathways, resulting in cell cycle arrest and the reduction of MAPK 1,2 triggered proliferation
Identity of adenylyl cyclase isoform determines the rate of cell cycle progression in NIH 3T3 cells. Martine J. Smit, et al. Proc Natl Acad Sci U S A. 1998 Dec 8;95(25):15084-15089. PMC24579, F6

Integration of tyrosine kinase signaling to both cAMP and MAPK 1,2 pathways, resulting in cell cycle arrest and the reduction of MAPK 1,2 triggered proliferation. A shows signaling pathways from receptor tyrosine kinase through MAPK 1,2 and cyclin D1 resulting in proliferation. In the presence of the endogenously expressed AC6, activation of the tyrosine kinase pathway leads to a transient inhibition of cAMP through an increase of intracellular Ca2+. As a result, PKA would be inhibited, not affecting the growth-factor mediated signal transmission through the Raf/MAPK 1,2 pathway and the cell cycle. In B, the ectopic expression of AC2 could result in a PKC-mediated increase in cAMP. The resultant inhibition of signal transmission to MAPK 1,2 by inhibition of Raf and cyclin D1 can result in cell cycle arrest and in the reduction of the proliferative signal. For reasons of simplicity, PKC-regulation of Raf is omitted. RTK, receptor tyrosine kinase; PLCγ, phospholipase C-γ.

Possible Homo sapiens genes, matched automatically to the figure's text: CCND1, MAPK12, MAPK1
